Organism: Homo sapiens

Ligands in cell-cell communication lists:
RA (made or released through ALDH1A1+ALDH1A1): listed by CellChatDB v2; RA signalling; non-protein signaling
RA (made or released through ALDH1A2): listed by CellChatDB v2; RA signalling; non-protein signaling
RA (made or released through ALDH1A3): listed by CellChatDB v2; RA signalling; non-protein signaling
atRetinoicAcid (made or released through ALDH1A1): listed by CellPhoneDB v5; Signaling by Retinoic Acid; ligand-receptor
atRetinoicAcid (made or released through ALDH1A2): listed by CellPhoneDB v5; Signaling by Retinoic Acid; ligand-receptor
atRetinoicAcid (made or released through ALDH1A3): listed by CellPhoneDB v5; Signaling by Retinoic Acid; ligand-receptor

Receptor: RARG+RXRG+CRABP2